SynGO synapse annotation of Chrna10
GO-CAM causal activity model. Organism: Rattus norvegicus.
Rationale: Fig.4 "α-Bungarotoxin (α-Bgtx) labeling of nAChR α9 and α10 in cochlear tissues and cultured cells" At P10 VAChT labeled presynaptic terminals overlap extensively with alpha-Bgtx staining. In cochlear hair cells the alphya-Btx staining is mediated by alpha9/alpha10 heteromeric nAHCRs. Rapsyn, a component of the muscle postsynaptic specialization, binds and mediates aggregation of alpha-Bgtx (=alpha9/alpha10 heteromeric nAHCRs) in non-neuronal cells. This is another indirect indication of localization of alpha9/alpha10 heteromeric nAHCRs to the cholinergic postsynaptic specialization. - Based on the known transmembrane topology of the protein, the "integral component of ... membrane" term was chosen.. Experimental description: "...we first investigated α-Bgtx labeling of nAChRs in freshly isolated cochlear hair cells from postnatal day P1 and P10 rat pups. "
Gene products: Chrna10

Annotated activities:
1. activity of Chrna10 [confocal microscopy, immunodetection assay: PMID 18420419]
   occurs in: postsynaptic specialization membrane (part of cholinergic synapse (part of cochlea)) [PMID 18420419]